MNXR122622: reaction in the MetaNetX namespace

Reaction: NADH (MNXM10) + 2 H(+) (MNXM1) + 2-dehydro-L-idonate (MNXM2177) = L-sorbosone 2,6-lactone (MNXM12066) + NAD(+) (MNXM8) + H2O (WATER)
Mass and charge balanced.
Compounds:
- NADH (MNXM10; chebi:57945), C21H27N7O14P2, charge -2, SMILES NC(=O)C1=CN([C@@H]2O[C@H](COP(=O)([O-])OP(=O)([O-])OC[C@H]3O[C@@H](N4C=NC5=C4N=CN=C5N)[C@H](O)[C@@H]3O)[C@@H](O)[C@H]2O)C=CC1
- H(+) (MNXM1; mnx:PROTON), H, charge 1, SMILES [H+]
- 2-dehydro-L-idonate (MNXM2177; chebi:36602), C6H9O7, charge -1, SMILES O=C([O-])C(=O)[C@@H](O)[C@H](O)[C@@H](O)CO
- L-sorbosone 2,6-lactone (MNXM12066; metacycM:CPD-9056), C6H10O6, charge 0, SMILES O=CC1(O)OCC(O)C(O)C1O
- NAD(+) (MNXM8; chebi:57540), C21H26N7O14P2, charge -1, SMILES NC(=O)C1=CC=C[N+]([C@@H]2O[C@H](COP(=O)([O-])OP(=O)([O-])OC[C@H]3O[C@@H](N4C=NC5=C4N=CN=C5N)[C@H](O)[C@@H]3O)[C@@H](O)[C@H]2O)=C1
- H2O (WATER; mnx:WATER), H2O, charge 0, SMILES [H]O[H]
EC numbers: 1.1.1.M58

The same reaction in each source database:
- MetaCyc RXN-9069: L-sorbosone 2,6-lactone + H2O + NAD+ => 2-keto-L-gulonate + NADH + 2 H+
